A KEGG reference pathway (all organisms)

Reaction sequence 1:
1) Lactosylceramide => Globotriaosylceramide. Reaction R05960: UDP-D-galactose + Lactosylceramide <=> UDP + Globotriaosylceramide [EC 2.4.1.228]. Catalysed by lactosylceramide 4-alpha-galactosyltransferase (A4GALT, K01988). Genes: human A4GALT; Arabidopsis AT1G61050, AT2G38150, AT2G38152, AT3G09020, AT5G01250.
2) Globotriaosylceramide => Globoside. Reaction R05962: UDP-N-acetyl-D-galactosamine + Globotriaosylceramide <=> UDP + Globoside [EC 2.4.1.79]. Catalysed by galactosylgalactosylglucosylceramide beta-D-acetylgalactosaminyltransferase (B3GALNT1, B3GALT3, K00719). Genes: human B3GALNT1.

Further reactions:
  Lactosylceramide => iGb3-Cer. Reaction R11320: UDP-D-galactose + Lactosylceramide <=> UDP + iGb3-Cer [EC 2.4.1.87]. Catalysed by alpha-1,3-galactosyltransferase 2 (A3GALT2, K20736). Genes: human A3GALT2.
  iGb3-Cer => iGb4-Cer. Reaction R11321: UDP-N-acetyl-D-galactosamine + iGb3-Cer <=> UDP + iGb4-Cer [EC 2.4.1.79]. Catalysed by galactosylgalactosylglucosylceramide beta-D-acetylgalactosaminyltransferase (B3GALNT1, B3GALT3, K00719). Genes: human B3GALNT1.
  iGb4-Cer => (Gal)2 (GalNAc)2 (Glc)1 (Cer)1. Reaction R11322: UDP-N-acetyl-D-galactosamine + iGb4-Cer <=> UDP + G02977 [EC 2.4.1.88]. Catalysed by globoside alpha-N-acetylgalactosaminyltransferase (GBGT1, K00722). Genes: human GBGT1.
  Globotriaosylceramide => Lactosylceramide. Reaction R05961: H2O + Globotriaosylceramide <=> D-Galactose + Lactosylceramide [EC 3.2.1.22, 3.2.1.47]. Catalysed by alpha-galactosidase (GLA, K01189); alpha-galactosidase (melA, K07406); alpha-galactosidase (galA, rafA, K07407). Genes: human GLA; Arabidopsis AT3G56310, AGAL2, AGAL1; E. coli melA.
  Globoside => Globotriaosylceramide. Reaction R05963: H2O + Globoside <=> N-Acetyl-D-galactosamine + Globotriaosylceramide [EC 3.2.1.52]. Catalysed by hexosaminidase (HEXA_B, K12373). Genes: human HEXA, HEXB; Arabidopsis HEXO2, HEXO3, HEXO1.
  Globoside => Galactosylgloboside. Reaction R05964: UDP-D-galactose + Globoside <=> UDP + Galactosylgloboside [EC 2.4.1.-]. Catalysed by beta-1,3-galactosyltransferase 5 (B3GALT5, K03877). Genes: human B3GALT5.
  Galactosylgloboside => (Gal)3 (GalNAc)1 (Glc)1 (GlcNAc)1 (Cer)1. Reaction R05902: UDP-N-acetyl-D-glucosamine + Galactosylgloboside <=> UDP + G00102 [EC 2.4.1.-].
  (Gal)3 (GalNAc)1 (Glc)1 (GlcNAc)1 (Cer)1 => (Gal)4 (GalNAc)1 (Glc)1 (GlcNAc)1 (Cer)1. Reaction R05903: UDP-D-galactose + G00102 <=> UDP + G00103 [EC 2.4.1.-].
  (Gal)4 (GalNAc)1 (Glc)1 (GlcNAc)1 (Cer)1 => (Gal)4 (GalNAc)1 (Glc)1 (GlcNAc)1 (LFuc)1 (Cer)1. Reaction R05904: GDP-L-fucose + G00103 <=> GDP + G00104 [EC 2.4.1.152]. Catalysed by 4-galactosyl-N-acetylglucosaminide 3-alpha-L-fucosyltransferase (FUT9, K03663). Genes: human FUT9.
  Galactosylgloboside => Monosialylgalactosylgloboside. Reaction R05967: CMP-N-acetylneuraminate + Galactosylgloboside <=> CMP + Monosialylgalactosylgloboside [EC 2.4.3.2]. Catalysed by beta-galactoside alpha-2,3-sialyltransferase (sialyltransferase 4A) (ST3GAL1, K00780); beta-galactoside alpha-2,3-sialyltransferase (sialyltransferase 4B) (ST3GAL2, K03368). Genes: human ST3GAL1, ST3GAL2.
  Monosialylgalactosylgloboside => V3(NeuAc)2-Gb5Cer. Reaction R13175: Monosialylgalactosylgloboside + CMP-N-acetylneuraminate <=> V3(NeuAc)2-Gb5Cer + CMP [EC 2.4.3.8]. Catalysed by alpha-N-acetylneuraminate alpha-2,8-sialyltransferase (sialyltransferase 8A) (ST8SIA1, K03371). Genes: human ST8SIA1.
  Galactosylgloboside => Globo-H. Reaction R05968: GDP-L-fucose + Galactosylgloboside <=> GDP + Globo-H [EC 2.4.1.69]. Catalysed by galactoside 2-L-fucosyltransferase 1/2 (FUT1_2, K00718). Genes: human FUT1, FUT2.
  Globo-H => Globo-A. Reaction R13171: Globo-H + UDP-N-acetyl-D-galactosamine <=> Globo-A + UDP [EC 2.4.1.40]. Catalysed by histo-blood group ABO system transferase (ABO, K00709). Genes: human ABO.
  Globo-H => Globo-B. Reaction R13172: Globo-H + UDP-D-galactose <=> Globo-B + UDP [EC 2.4.1.37]. Catalysed by histo-blood group ABO system transferase (ABO, K00709). Genes: human ABO.
  Globoside => Forssman antigen. Reaction R05965: UDP-N-acetyl-D-galactosamine + Globoside <=> UDP + Forssman antigen [EC 2.4.1.88]. Catalysed by globoside alpha-N-acetylgalactosaminyltransferase (GBGT1, K00722). Genes: human GBGT1.
  Forssman antigen => Globoside. Reaction R05966: H2O + Forssman antigen <=> N-Acetyl-D-galactosamine + Globoside [EC 3.2.1.49]. Catalysed by alpha-N-acetylgalactosaminidase (NAGA, K01204). Genes: human NAGA.
  Globoside => IV4-alpha-Gal-Gb4Cer. Reaction R11376: UDP-D-galactose + Globoside <=> UDP + IV4-alpha-Gal-Gb4Cer [EC 2.4.1.228]. Catalysed by lactosylceramide 4-alpha-galactosyltransferase (A4GALT, K01988). Genes: human A4GALT; Arabidopsis AT1G61050, AT2G38150, AT2G38152, AT3G09020, AT5G01250.
  IV4-alpha-Gal-Gb4Cer => NORint. Reaction R11379: UDP-N-acetyl-D-galactosamine + IV4-alpha-Gal-Gb4Cer <=> UDP + NORint [EC 2.4.1.79]. Catalysed by galactosylgalactosylglucosylceramide beta-D-acetylgalactosaminyltransferase (B3GALNT1, B3GALT3, K00719). Genes: human B3GALNT1.
  NORint => NOR2 antigen. Reaction R11377: UDP-D-galactose + NORint <=> UDP + NOR2 antigen [EC 2.4.1.228]. Catalysed by lactosylceramide 4-alpha-galactosyltransferase (A4GALT, K01988). Genes: human A4GALT; Arabidopsis AT1G61050, AT2G38150, AT2G38152, AT3G09020, AT5G01250.

Other compounds on the map:
  IV3GalNAcb-Gb4Cer (G00096)
  (Gal)3 (GalNAc)1 (Glc)1 (Neu5Ac)2 (Cer)1 (G00101)
  GalGb3Cer (G00105)
  (Gal)4 (Glc)1 (Cer)1 (G00106)
  (Gal)5 (Glc)1 (Cer)1 (G00107)
  Disialosylglobopentaosylceramide (G00181)

This pathway is Glycosphingolipid biosynthesis - globo and isoglobo series.
KEGG reference pathway map00603
Class: Metabolism > Glycan biosynthesis and metabolism

Modules:
  Glycosphingolipid biosynthesis, globo-series, LacCer => Gb4Cer (M00068)

Network elements (human):
  Forssman blood group antigen biosynthesis (N01654)
  Pk and P antigens biosynthesis (N01679)
  NOR antigen biosynthesis (N01680)
  Blood group A antigen type 4 (Globo-A) biosynthesis (N01682)
  Blood group H antigen type 4 (Globo-H) biosynthesis (N01690)
  P/PX2 negative, Pk positive (N01697)
  P1/Pk/P/NOR all negative (P null) (N01698)
  Blood group B antigen type 4 (Globo-B) biosynthesis (N01703)
  Hydrolysis of globoside (N01709)

Related pathways:
  Sphingolipid metabolism (map00600)

Cross-references:
  GO: 0001576 1990387

References:
  Saito S et al. Human alpha2,3-sialyltransferase (ST3Gal II) is a stage-specific embryonic antigen-4 synthase. J Biol Chem 278:26474-9 (2003) doi:10.1074/jbc.M213223200
  Zhou D et al. The beta 1,3-galactosyltransferase beta 3GalT-V is a stage-specific embryonic antigen-3 (SSEA-3) synthase. J Biol Chem 275:22631-4 (2000) doi:10.1074/jbc.C000263200
  Kojima Y et al. Molecular cloning of globotriaosylceramide/CD77 synthase, aglycosyltransferase that initiates the synthesis of globo seriesglycosphingolipids. J Biol Chem 275:15152-6 (2000) doi:10.1074/jbc.M909620199
  Keusch JJ et al. Cloning of Gb3 synthase, the key enzyme in globo-series glycosphingolipidsynthesis, predicts a family of alpha 1, 4-glycosyltransferases conservedin plants, insects, and mammals. J Biol Chem 275:25315-21 (2000) doi:10.1074/jbc.M002630200
  Keusch JJ et al. Expression cloning of a new member of the ABO blood group glycosyltransferases, iGb3 synthase, that directs the synthesis of isoglobo-glycosphingolipids. J Biol Chem 275:25308-14 (2000) doi:10.1074/jbc.M002629200
  PubMed ids linked to this entry: 10748143, 10837462, 10854427, 10854428, 12716912
